Pyridoxine 5'-phosphate biosynthesis in Solidesulfovibrio magneticus (strain ATCC 700980 / DSM 13731 / RS-1) (Desulfovibrio magneticus)

Class: Cofactor biosynthesis

Sub-pathway: pyridoxine 5'-phosphate from D-erythrose 4-phosphate
Step 5 of 5: Pyridoxine 5'-phosphate synthase, gene pdxJ (DMR_27540), UniProt C4XGU0, EC 2.6.99.2
  3-amino-2-oxopropyl phosphate + 1-deoxy-D-xylulose 5-phosphate = pyridoxine 5'-phosphate + phosphate + 2 H2O + H(+) [RHEA:15265]
  Location: Cytoplasm
  Evidence for the pathway: by sequence model
